L-histidine degradation into L-glutamate in Clostridium tetani (strain Massachusetts / E88)

Class: Amino-acid degradation

Sub-pathway: N-formimidoyl-L-glutamate from L-histidine
Step 1 of 3: Histidine ammonia-lyase, gene hutH (CTC_02318), UniProt Q891Q1, EC 4.3.1.3
  L-histidine = trans-urocanate + NH4(+) [RHEA:21232]
  Location: Cytoplasm
  Evidence for the pathway: by sequence model
Step 3 of 3: Imidazolonepropionase, gene hutI (CTC_02320), UniProt Q891P9, EC 3.5.2.7
  4-imidazolone-5-propanoate + H2O = N-formimidoyl-L-glutamate [RHEA:23660]
  Cofactors: Zn(2+), Fe(3+)
  Location: Cytoplasm
  Function: Catalyzes the hydrolytic cleavage of the carbon-nitrogen bond in imidazolone-5-propanoate to yield N-formimidoyl-L-glutamate. It is the third step in the universal histidine degradation pathway.
  Evidence for the pathway: by sequence model

Sub-pathway: L-glutamate from N-formimidoyl-L-glutamate (hydrolase route)
Step 1 of 1: Formimidoylglutamase, gene hutG (CTC_01812), UniProt Q893K6, EC 3.5.3.8
  N-formimidoyl-L-glutamate + H2O = formamide + L-glutamate [RHEA:22492]
  Cofactors: Mn(2+)
  Evidence for the pathway: by sequence model
